Reactions and enzymes of one metabolic pathway
1. type II plant arabinogalactan = D-galactopyranose + L-arabinofuranose + L-fucopyranose + D-glucuronate + D-mannopyranose
   enzyme: no enzyme assigned
   note: natural substrates, polymer
   ids: MetaCyc RXN-19761
Gene names in square brackets are Swiss-Prot proteins with that EC number.

Pathway: plant arabinogalactan type II degradation (MetaCyc pathway; reactions matched in BKMS-react)